apabetalone
Type: synthetic organic

Targets:
- bromodomain containing 2 [BRD2] (antagonist; pIC50 7.1; human; PMID 24391744)
- bromodomain containing 3 [BRD3] (antagonist; pIC50 6.6; human; PMID 24391744)
- bromodomain containing 3 [BRD3] (inhibitor, inhibition; pIC50 4.1; human; PMID 24248379)
- bromodomain containing 3 [BRD3] (inhibitor, inhibition; pIC50 5.3; human; PMID 24248379)
- bromodomain containing 4 [BRD4] (antagonist; pIC50 7.4; human; PMID 24391744)